An enzyme

This enzyme is Transferred to 3.6.1.71.
EC 3.1.11.7
Class: Hydrolases > Acting on ester bonds > Exodeoxyribonucleases producing 5'-phosphomonoesters

## Comment
* Transferred entry: adenosine-5'-diphospho-5'-[DNA] diphosphatase. Now EC 3.6.1.71, adenosine-5'-diphospho-5'-[DNA] diphosphatase

## History
* EC 3.1.11.7 created 2017, deleted 2019
